BIO5, Bio5p (Saccharomyces cerevisiae S288c)

Lipid-related gene in the LIPID MAPS Proteome Database (LMP006847). Gene ID 855793. UniProt P53744.

Synonyms: -
Function: Transport into the cell of 7-keto 8-aminopelargonic acid
Function: Transport into the cell of 7-keto 8-aminopelargonic acid. {ECO:0000269 PubMed:10333520}.
Similarity: Belongs to the amino acid-polyamine-organocation (APC) superfamily
Similarity: Belongs to the amino acid-polyamine-organocation (APC) superfamily. {ECO:0000305}.
Subcellular Location: Membrane; Multi-pass membrane protein.
GO function: amino acid transmembrane transporter activity (IEA); transmembrane transporter activity (IDA)
GO process: biotin biosynthetic process (IMP); vitamin transport (IDA)
GO component: integral component of membrane (IEA); plasma membrane (ISS)
Domains: Amino acid/polyamine transporter I